Reaction: diphosphate (MNXM11) + 3-Amino-5-hydroxybenzoyl-[acyl-carrier protein] (MNXM1562485) + AMP (MNXM728294) = ATP (MNXM3) + 3-amino-5-hydroxybenzoate (MNXM6786) + Acyl-carrier protein (MNXM740694)
Not balanced or not checked.
Compounds:
- diphosphate (MNXM11; chebi:33019), HO7P2, charge -3, SMILES [H]OP(=O)([O-])OP(=O)([O-])[O-]
- 3-Amino-5-hydroxybenzoyl-[acyl-carrier protein] (MNXM1562485; keggC:C22389), C7H6NO2S*, charge 0, SMILES [*]SC(=O)C1=CC(O)=CC(N)=C1
- AMP (MNXM728294; chebi:456215), C10H12N5O7P, charge -2, SMILES NC1=NC=NC2=C1N=CN2[C@@H]1O[C@H](COP(=O)([O-])[O-])[C@@H](O)[C@H]1O
- ATP (MNXM3; chebi:30616), C10H12N5O13P3, charge -4, SMILES NC1=NC=NC2=C1N=CN2[C@@H]1O[C@H](COP(=O)([O-])OP(=O)([O-])OP(=O)([O-])[O-])[C@@H](O)[C@H]1O
- 3-amino-5-hydroxybenzoate (MNXM6786; chebi:71959), C7H6NO3, charge -1, SMILES NC1=CC(O)=CC(C(=O)[O-])=C1
- Acyl-carrier protein (MNXM740694; keggC:C00229), H4S*, charge 0, SMILES [H]S[*]([H])([H])[H]

The same reaction in each source database:
- KEGG: ATP + 3-Amino-5-hydroxybenzoate + Acyl-carrier protein <=> 3-Amino-5-hydroxybenzoyl-[acyl-carrier protein] + AMP + Diphosphate

Names: 3-amino-5-hydroxybenzoate:[acyl carrier protein] ligase (AMP-forming); 3-amino-5-hydroxybenzoate--[acyl-carrier protein] ligase
EC numbers: 6.2.1.74 (3-amino-5-hydroxybenzoate--[acyl-carrier protein] ligase)
Source identifiers: KEGG R12789
MetaNetX MNXR198992
